kaempferol-3-O-galactoside
Homo sapiens, Comparative Toxicogenomics Database, MeSH C066407

Kaempferol-3-O-galactoside affects the activity of protein:
- PLA2G2A (PMID 8190018)
